Raf Family Is a Milestone in Deciphering the Ras-Mediated Intracellular Signaling Pathway
Discovery of Raf Family Is a Milestone in Deciphering the Ras-Mediated Intracellular Signaling Pathway. Jingtong Zhao, et al. Int J Mol Sci. 2022 May;23(9):5158. PMC9101324, F2

The Ras/Raf/MEK/ERK signaling cascade. Growth factor binds to receptor tyrosine kinase and activates growth-factor receptor-bound 2 (GRB2) and Son of Sevenless (SOS) to load GTP to Ras. Then, Ras-GTP recruits Raf to the plasma membrane where Raf is activated, leading to sequential phosphorylation and activation of MEK and ERK. Activated ERK then phosphorylates a variety of substrates and elicits various cellular responses. RBD-CRD-CR3 designates essential domains of Raf and CR3 is the kinase domain.
